Pemigatinib Predicted Metabolism Pathway (PW176349)

Organism: Homo sapiens
Category: Metabolic

Description
Metabolites of sildenafil are predicted with biotransformer.

Proteins
Cytochrome P450 3A4 (CYP3A4, P08684)

Compounds and other labels in the diagram
Liver

References
PMID 35536252